(R)-pantothenate biosynthesis in Brucella melitensis biotype 2 (strain ATCC 23457)

Class: Cofactor biosynthesis

Sub-pathway: (R)-pantoate from 3-methyl-2-oxobutanoate
Step 1 of 2: 3-methyl-2-oxobutanoate hydroxymethyltransferase, gene panB (BMEA_A0368), UniProt C0RH46, EC 2.1.2.11
  (6R)-5,10-methylene-5,6,7,8-tetrahydrofolate + 3-methyl-2-oxobutanoate + H2O = 2-dehydropantoate + (6S)-5,6,7,8-tetrahydrofolate [RHEA:11824]
  Cofactors: Mg(2+)
  Location: Cytoplasm
  Evidence for the pathway: by sequence model

Sub-pathway: (R)-pantothenate from (R)-pantoate and beta-alanine
Step 1 of 1: Pantothenate synthetase, gene panC (BMEA_A0367), UniProt C0RH45, EC 6.3.2.1
  (R)-pantoate + beta-alanine + ATP = (R)-pantothenate + AMP + diphosphate + H(+) [RHEA:10912]
  Location: Cytoplasm
  Evidence for the pathway: by sequence model
